11-hydroxy-5,8,12,14-eicosatetraenoic acid
Homo sapiens, Comparative Toxicogenomics Database, MeSH C027356

Interactions in context:
- Phenylacetates inhibits the reaction [[HPGD protein results in increased metabolism of 11-hydroxy-5,8,12,14-eicosatetraenoic acid] which results in increased chemical synthesis of 11-oxoeicosatetraenoic acid] (PMID 21916491)
- [Phenylacetates results in decreased activity of HPGD protein] which results in increased abundance of 11-hydroxy-5,8,12,14-eicosatetraenoic acid (PMID 21916491)
